fusaristatin A biosynthetic gene cluster from Fusarium pseudograminearum CS5834 (MIBiG BGC0002189)

Organism: Fusarium pseudograminearum CS5834 (NCBI taxon 1318459)
Biosynthetic class: NRPS, Type I
Locus: CBMF010000366.1, positions 7001-30558
Annotation: completeness unknown, quality questionable, entry retired (Missing gene annotations).

Compounds
- fusaristatin A: SMILES CCCCCCC(C)CC/C=C(\C)/C=C/C(=O)C(C)CCC1C(C(=O)NC(=C)C(=O)NCC(C(=O)NC(C(=O)O1)CCC(=O)N)C)C; database ids npatlas:NPA004181, pubchem:76327984

Assembly line
Modules named Unk have no recorded position, so they may be out of order or listed twice.
Module Unk01 on BN849_0052030 (NRPS type1): adenylation selecting serine [Homology [PMID 30654953]]
Module Unk02 on BN849_0052030 (NRPS type1): adenylation selecting 3-aminoisobutyric acid [Homology [PMID 30654953]]
Module Unk03 on BN849_0052030 (NRPS type1): adenylation selecting glutamine [Homology [PMID 30654953]]

References: PMID 30654953, doi:10.1016/j.funbio.2018.10.004